# TRIM24 (tripartite motif containing 24)

Organism: Homo sapiens
Source: UbiBrowser, known E3 ligase substrates

E3 family: RING

Substrates (2):
- TP53 (tumor protein p53): PMID 19844164
- TRAF3 (TNF receptor associated factor 3): TRIM24 facilitates antiviral immunity through mediating K63-linked TRAF3 ubiquitination; PMID 32324863
